DAPK2
Organism: Homo sapiens
Identifier: Q9UIK4
Protein name: Death-associated protein kinase 2

Regulation collected from pathway and interaction resources:
DAPK2 (Death-associated protein kinase 2) inhibits DAPK2 [BioGRID, HINT, HPRD, Kinexus, PhosphoSite, SIGNOR, SPIKE, dbPTM, iPTMnet, phosphoELM; PMID 10376525, 10629061, 11230133, 27133022, 34413451]
CAMK2A (Calcium/calmodulin-dependent protein kinase type II subunit alpha) acts on DAPK2 [HPRD, PhosphoPoint; PMID 10629061]
CTNNB1 (Catenin beta-1) inhibits DAPK2 [SPIKE; PMID 18957423]
E2F1 (Transcription factor E2F1) activates DAPK2 [SPIKE; PMID 18521079]
EPO (Erythropoietin) activates DAPK2 [SPIKE; PMID 18535204]
KLF6 (Krueppel-like factor 6) activates DAPK2 [SPIKE, Wang; PMID 18521079]
MYC (Myc proto-oncogene protein) inhibits DAPK2 [SPIKE; PMID 17093053]
PPP3CA+PPP3CB+PPP3CC+PPP3R1+PPP3R2 complex activates DAPK2 [SPIKE; PMID 21186368]
PRKG1 (cGMP-dependent protein kinase 1) acts on DAPK2 [RLIMS-P, iPTMnet; PMID 22580283]
Signalling regulators without a cited paper, each activates DAPK2: AURKB [PhosphoNetworks, Wang]
AR (Androgen receptor) regulates transcription of DAPK2 [HTRIdb; PMID 20610535]
CEBPA (CCAAT/enhancer-binding protein alpha) induces transcription of DAPK2 [ExTRI, NTNU.Curated, PAZAR, DoRothEA confidence D; PMID 24038216]
CTNNB1 (Catenin beta-1) represses transcription of DAPK2 [TFactS; PMID 18957423]
E2F1 (Transcription factor E2F1) induces transcription of DAPK2 [ExTRI, NTNU.Curated, TFactS, TRRUST, DoRothEA confidence A; PMID 18521079]
FOXP3 (Forkhead box protein P3) regulates transcription of DAPK2 [HTRIdb; PMID 20554955]
KLF6 (Krueppel-like factor 6) induces transcription of DAPK2 [ExTRI, GEREDB, TFactS, TRRUST, DoRothEA confidence A; PMID 18521079]
SPI1 (Transcription factor PU.1) induces transcription of DAPK2 [ExTRI, PAZAR, TRRUST, DoRothEA confidence A; PMID 24038216]
Phosphorylation at Ser318 by DAPK2 [HPRD, KEA, PhosphoSite, SIGNOR, phosphoELM; PMID 11230133]

Intercellular roles and location: intracellular, receptor, transmembrane